CCDC7 (coiled-coil domain containing 7)
Signalling relations curated in SPIKE. Organism: Homo sapiens.

Member of: CDC7-ASK (complex)
Interacts with: EWSR1 (IP) [PMID 16189514, 16713569]; CIAO1 (IP) [PMID 16189514]